PDIA6 (Homo sapiens): relations recorded in PathBank
These relations were computed from reaction records, so a cited paper may support only one of the underlying steps.

PDIA6 catalyses a step that follows the step catalysed by CHDH; CYP2D6.
PDIA6 catalyses a step that precedes the step catalysed by CHDH.